MNXR122293: thiophene-2-carbonyl-CoA monooxygenase

Reaction: 2 a reduced ferredoxin [iron-sulfur] cluster (MNXM169) + O2 (MNXM735438) + 1-(9Z,12Z,15Z-octadecatrienoyl)-2-acyl-3-[beta-D-galactosyl]-sn-glycerol (MNXM9572) = 2 an oxidized ferredoxin [iron-sulfur] cluster (MNXM178) + 1,2-di-(9Z,12Z,15Z-octadecatrienoyl)-3-beta-D-galactosyl-sn-glycerol (MNXM62080) + 2 H2O (WATER)
Not balanced or not checked.
Compounds:
- a reduced ferredoxin [iron-sulfur] cluster (MNXM169; metacycM:Reduced-ferredoxins), Fe2S2*8, charge 1, SMILES [*][*][Fe+2]1([*][*])[S-2][Fe+3]([*][*])([*][*])[S-2]1
- O2 (MNXM735438; chebi:15379), O2, charge 0, SMILES O=O
- 1-(9Z,12Z,15Z-octadecatrienoyl)-2-acyl-3-[beta-D-galactosyl]-sn-glycerol (MNXM9572; chebi:167128), C28H45O10*, charge 0, SMILES [*]C(=O)O[C@H](COC(=O)CCCCCCC/C=C\C/C=C\C/C=C\CC)CO[C@@H]1O[C@H](CO)[C@H](O)[C@H](O)[C@H]1O
- an oxidized ferredoxin [iron-sulfur] cluster (MNXM178; metacycM:Oxidized-ferredoxins), Fe2S2*8, charge 2, SMILES [*][*][Fe+3]1([*][*])[S-2][Fe+3]([*][*])([*][*])[S-2]1
- 1,2-di-(9Z,12Z,15Z-octadecatrienoyl)-3-beta-D-galactosyl-sn-glycerol (MNXM62080; slm:000500548), C45H74O10, charge 0, SMILES CC/C=C\C/C=C\C/C=C\CCCCCCCC(=O)OC[C@H](CO[C@@H]1O[C@H](CO)[C@H](O)[C@H](O)[C@H]1O)OC(=O)CCCCCCC/C=C\C/C=C\C/C=C\CC
- H2O (WATER; mnx:WATER), H2O, charge 0, SMILES [H]O[H]
EC numbers: 1.14.99.35 (thiophene-2-carbonyl-CoA monooxygenase)

The same reaction in each source database:
- MetaCyc RXN-8369: 1-18:3-2-18:2-monogalactosyldiacylglycerol + dioxygen + 2 a reduced ferredoxin [iron-sulfur] cluster + 2 H+ => 1-18:3-2-18:3-monogalactosyldiacylglycerol + 2 H2O + 2 an oxidized ferredoxin [iron-sulfur] cluster
